ModelSEED biochemistry: compounds

alpha-D-Man-(1->2)-alpha-D-Man-(1->2)-[alpha-D-Glc-(1->3))]-beta-D-Man-(1->3)-alpha-D-GlcNAc-PP-Und (cpd47403): formula C87H143NO32P2, charge -2, mass 1777.022; SMILES CC(=O)N[C@H]1[C@@H](OP(=O)([O-])OP(=O)([O-])OC/C=C(/C)CC/C=C(/C)CC/C=C(/C)CC/C=C(/C)CC/C=C(/C)CC/C=C(/C)CC/C=C(/C)CC/C=C(/C)CC/C=C(\C)CC/C=C(\C)CCC=C(C)C)O[C@H](CO)[C@@H](O)[C@@H]1O[C@@H]1O[C@H](CO)[C@@H](O)[C@H](O[C@H]2O[C@H](CO)[C@@H](O)[C@H](O)[C@H]2O)[C@@H]1O[C@H]1O[C@H](CO)[C@@H](O)[C@H](O)[C@@H]1O[C@H]1O[C@H](CO)[C@@H](O)[C@H](O)[C@@H]1O; InChIKey CQOMGMWRRYYIHK-QBSSMFSSSA-L; synonyms alpha-D-mannosyl-(1->2)-alpha-D-mannosyl-(1->2)-[alpha-D-glucosyl-(1->3)]-beta-D-mannosyl-(1->3)-N-acetyl-alpha-D-glucosaminyl-diphospho-ditrans,octacis-undecaprenol; MetaCyc CPD-24453; reaction: beta-D-glucosyl ditrans,octacis-undecaprenyl phosphate + alpha-D-Man-(1->2)-alpha-D-Man-(1->2)-beta-D-Man-(1->3)-GlcNAc-PP-undecaprenol <=> H+ + di-trans,poly-cis-Undecaprenyl phosphate + alpha-D-Man-(1->2)-alpha-D-Man-(1->2)-[alpha-D-Glc-(1->3))]-beta-D-Man-(1->3)-alpha-D-GlcNAc-PP-Und (rxn57241)
alpha-Neu5,7,9Ac3-(2->6)-beta-D-Gal-(1->6)-beta-D-Glcl-(1->3)-beta-D-Gal-(1->3)-alpha-D-GalNAc-PP-Und (cpd47406): formula C96H153N2O37P2, charge -3, mass 1989.203; SMILES CC(=O)N[C@H]1[C@@H](OP(=O)([O-])OP(=O)([O-])OC/C=C(/C)CC/C=C(/C)CC/C=C(/C)CC/C=C(/C)CC/C=C(/C)CC/C=C(/C)CC/C=C(/C)CC/C=C(/C)CC/C=C(\C)CC/C=C(\C)CCC=C(C)C)O[C@H](CO)[C@H](O)[C@@H]1O[C@@H]1O[C@H](CO)[C@H](O)[C@H](O[C@@H]2O[C@H](CO[C@@H]3O[C@H](CO[C@]4(C(=O)[O-])C[C@H](O)[C@@H](NC(C)=O)[C@H]([C@H](O)[C@@H](COC(C)=O)OC(C)=O)O4)[C@H](O)[C@H](O)[C@H]3O)[C@@H](O)[C@H](O)[C@H]2O)[C@H]1O; InChIKey HNCSDQANAAQKSG-OBXOBBDYSA-K; synonyms N7,9-triacetyl-alpha-neuraminyl-(2->6)-beta-D-galactosyl-(1->6)-beta-D-glucopyranosyl-(1->3)-beta-D-galactosyl-(1->3)-N-acetyl-alpha-D-galactosaminyl-diphospho-ditrans,octacis-undecaprenol; MetaCyc CPD-24060; reaction: 2 Acetyl-CoA + alpha-Neu5Ac-(2->6)-beta-D-Gal-(1->6)-beta-D-Glcl-(1->3)-beta-D-Gal-(1->3)-alpha-D-GalNAc-PP-Und <=> 2 CoA + alpha-Neu5,7,9Ac3-(2->6)-beta-D-Gal-(1->6)-beta-D-Glcl-(1->3)-beta-D-Gal-(1->3)-alpha-D-GalNAc-PP-Und (rxn57228)
alpha-D-Man-(1->2)-[alpha-D-Glc-(1->4)]-alpha-D-Man-(1->2)-[alpha-D-Glc-(1->3)]-beta-D-Man-(1->3)-alpha-D-GlcNAc-PP-undecaprenol (cpd47407): formula C93H153NO37P2, charge -2, mass 1939.164; SMILES CC(=O)N[C@H]1[C@@H](OP(=O)([O-])OP(=O)([O-])OC/C=C(/C)CC/C=C(/C)CC/C=C(/C)CC/C=C(/C)CC/C=C(/C)CC/C=C(/C)CC/C=C(/C)CC/C=C(/C)CC/C=C(\C)CC/C=C(\C)CCC=C(C)C)O[C@H](CO)[C@@H](O)[C@@H]1O[C@@H]1O[C@H](CO)[C@@H](O)[C@H](O[C@H]2O[C@H](CO)[C@@H](O)[C@H](O)[C@H]2O)[C@@H]1O[C@H]1O[C@H](CO)[C@@H](O[C@H]2O[C@H](CO)[C@@H](O)[C@H](O)[C@H]2O)[C@H](O)[C@@H]1O[C@H]1O[C@H](CO)[C@@H](O)[C@H](O)[C@@H]1O; InChIKey PHNUJWPLEDFWPU-ADWBOYMOSA-L; synonyms alpha-D-mannosyl-(1->2)-[alpha-D-glucopyranosyl-(1->4)]-alpha-D-mannosyl-(1->2)-[alpha-D-glucopyranosyl-(1->3)]-beta-D-mannosyl-(1->3)-N-acetyl-alpha-D-glucosaminyl-diphospho-ditrans,octacis-undecaprenol; MetaCyc CPD-24031
beta-D-GlcA-(1->4)-3-O-acetyl-alpha-L-Fuc-(1->3)-beta-D-Ribf-(1->4)-[alpha-L-Fuc-(1->2)]-beta-D-Gal-(1->3)-alpha-D-GlcNAc-PP-Und (cpd47411): formula C94H150NO36P2, charge -3, mass 1932.152; SMILES CC(=O)N[C@H]1[C@@H](OP(=O)([O-])OP(=O)([O-])OC/C=C(/C)CC/C=C(/C)CC/C=C(/C)CC/C=C(/C)CC/C=C(/C)CC/C=C(/C)CC/C=C(/C)CC/C=C(/C)CC/C=C(\C)CC/C=C(\C)CCC=C(C)C)O[C@H](CO)[C@@H](O)[C@@H]1O[C@@H]1O[C@H](CO)[C@H](O[C@@H]2O[C@H](CO)[C@@H](O[C@@H]3O[C@@H](C)[C@@H](O[C@@H]4O[C@H](C(=O)[O-])[C@@H](O)[C@H](O)[C@H]4O)[C@@H](OC(C)=O)[C@@H]3O)[C@H]2O)[C@H](O)[C@H]1O[C@@H]1O[C@@H](C)[C@@H](O)[C@@H](O)[C@@H]1O; InChIKey GYAUZVLBDFOIQT-FNSPTZGASA-K; synonyms beta-D-glucuronosyl-(1->4)-3-O-acetyl-alpha-L-fucopyranosyl-(1->3)-beta-D-ribofuranosyl-(1->4)-[alpha-Lfucopyranosyl-(1->2)]-beta-D-galactopyranosyl-(1->3)-N-acetyl-alpha-D-glucosaminyl-diphospho-ditrans,octacis-undecaprenol; MetaCyc CPD-23807; reaction: UDPglucuronate + 3-O-acetyl-alpha-L-Fuc-(1->3)-beta-D-Ribf-(1->4)-[alpha-L-Fuc-(1->2)]-beta-D-Gal-(1->3)-alpha-D-GlcNAc-PP-Und <=> UDP + H+ + beta-D-GlcA-(1->4)-3-O-acetyl-alpha-L-Fuc-(1->3)-beta-D-Ribf-(1->4)-[alpha-L-Fuc-(1->2)]-beta-D-Gal-(1->3)-alpha-D-GlcNAc-PP-Und (rxn59485)
aldehydo-L-arabinuronate (cpd47412): formula C5H7O6, charge -1, mass 163.107; SMILES O=C[C@H](O)[C@@H](O)[C@@H](O)C(=O)[O-]; InChIKey VQUZNVATTCZTQO-PZGQECOJSA-M; MetaCyc CPD-23427; reaction: L-glycero-L-galacto-octuluronate-1-phosphate <=> Glycerone-phosphate + aldehydo-L-arabinuronate (rxn57493)
alpha-D-Glc-(1->3)-alpha-L- QuiNAc-(1->3)-alpha-D-GlcNAc-diphospho-ditrans,octacis-undecaprenol (cpd47413): formula C77H126N2O21P2, charge -2, mass 1477.791; SMILES CC(=O)N[C@@H]1[C@@H](O[C@H]2[C@H](O)[C@@H](CO)O[C@H](OP(=O)([O-])OP(=O)([O-])OC/C=C(/C)CC/C=C(/C)CC/C=C(/C)CC/C=C(/C)CC/C=C(/C)CC/C=C(/C)CC/C=C(/C)CC/C=C(/C)CC/C=C(\C)CC/C=C(\C)CCC=C(C)C)[C@@H]2NC(C)=O)O[C@@H](C)[C@H](O)[C@H]1O[C@H]1O[C@H](CO)[C@@H](O)[C@H](O)[C@H]1O; InChIKey VYPGMABSQQGSNL-ZPDZYZQMSA-L; synonyms alpha-D-glucopyranosyl-(1->3)-alpha-N-acetyl-L-quinovosamiyl-(1->3)-N-acetyl-alpha-D-glucosaminyl-diphospho-ditrans,octacis-undecaprenol; MetaCyc CPD-23785; reaction: UDP-glucose + alpha-L- QuiNAc-(1->3)-alpha-D-GlcNAc-PP-undecaprenol <=> UDP + H+ + alpha-D-Glc-(1->3)-alpha-L- QuiNAc-(1->3)-alpha-D-GlcNAc-diphospho-ditrans,octacis-undecaprenol (rxn60254)
3,5-dicaffeoylquinate (cpd47417): formula C25H23O12, charge -1, mass 516.457; SMILES O=C(/C=C/c1ccc(O)c(O)c1)O[C@@H]1C[C@](O)(C(=O)[O-])C[C@@H](OC(=O)/C=C/c2ccc(O)c(O)c2)[C@H]1O; InChIKey KRZBCHWVBQOTNZ-PSEXTPKNSA-M; synonyms 3,5-DCQA; isochlorogenic acid a; MetaCyc CPD-23313
apratoxin A sulfoxide (cpd47418): formula C46H71N5O9S, charge 0, mass 870.155; SMILES CC[C@H](C)[C@H]1C(=O)N2CCCC[C@H]2C(=O)O[C@H](C(C)(C)C)C[C@@H](C)C[C@H](O)[C@H](C)C2=N[C@@H](/C=C(\C)C(=O)N[C@@H](Cc3ccc(OC)cc3)C(=O)N(C)[C@@H](C)C(=O)N1C)CS2=O; InChIKey WSCGPXXBHMUUJG-JIEAKOEKSA-N; MetaCyc CPD-25518
apratoxin F (cpd47420): formula C44H69N5O8S, charge 0, mass 828.118; SMILES CC[C@H](C)[C@H]1C(=O)N(C)[C@@H](C)C(=O)O[C@H](C(C)(C)C)C[C@@H](C)C[C@H](O)[C@H](C)C2=N[C@@H](/C=C(\C)C(=O)N[C@@H](Cc3ccc(OC)cc3)C(=O)N(C)[C@@H](C)C(=O)N1C)CS2; InChIKey BAYCKSGCVUIVNR-FQASXUTMSA-N; MetaCyc CPD-25515
apratoxin D (cpd47421): formula C48H75N5O8S, charge 0, mass 882.209; SMILES CC[C@H](C)[C@H]1C(=O)N2CCC[C@H]2C(=O)O[C@H]([C@@H](C)CC(C)(C)C)C[C@@H](C)C[C@H](O)[C@H](C)C2=N[C@@H](/C=C(\C)C(=O)N[C@@H](Cc3ccc(OC)cc3)C(=O)N(C)[C@@H](C)C(=O)N1C)CS2; InChIKey OFUDGDJEKOUEKG-MBNNSLKJSA-N; MetaCyc CPD-25476
apratoxin A (cpd47422): formula C45H69N5O8S, charge 0, mass 840.129; SMILES CC[C@H](C)[C@H]1C(=O)N2CCC[C@H]2C(=O)O[C@H](C(C)(C)C)C[C@@H](C)C[C@H](O)[C@H](C)C2=N[C@@H](/C=C(\C)C(=O)N[C@@H](Cc3ccc(OC)cc3)C(=O)N(C)[C@@H](C)C(=O)N1C)CS2; InChIKey KXUJXPZXILTXDA-CKIYSKEDSA-N; MetaCyc CPD-22158; reaction: apratoxin intermediate-[PCP domain within AprL NRPS] <=> apratoxin A + a holo-PCP domain within [AprL NRPS] (rxn58256)
apratoxin S9 (cpd47423): formula C44H69N5O8S, charge 0, mass 828.118; SMILES CC[C@H](C)[C@H]1C(=O)N2CCC[C@H]2C(=O)O[C@H](C(C)(C)C)C[C@@H](C)C[C@H](O)[C@H](C)C2=N[C@H](CCC(=O)N[C@@H](Cc3ccc(OC)cc3)C(=O)N(C)[C@@H](C)C(=O)N1C)CS2; InChIKey SHSVXUUTGUMFAP-YUYZBOOHSA-N; MetaCyc CPD-25522
apratoxin S4 (cpd47425): formula C44H69N5O8S, charge 0, mass 828.118; SMILES CC[C@H](C)[C@H]1C(=O)N2CCC[C@H]2C(=O)O[C@H](C(C)(C)C)C[C@@H](C)C[C@H](O)[C@H](C)C2=N[C@@H](CCC(=O)N[C@@H](Cc3ccc(OC)cc3)C(=O)N(C)[C@@H](C)C(=O)N1C)CS2; InChIKey SHSVXUUTGUMFAP-UOZKOTSUSA-N; MetaCyc CPD-25519
apratoxin G (cpd47426): formula C43H67N5O8S, charge 0, mass 814.091; SMILES COc1ccc(C[C@@H]2NC(=O)/C(C)=C/[C@H]3CSC(=N3)[C@@H](C)[C@@H](O)C[C@H](C)C[C@@H](C(C)(C)C)OC(=O)[C@H](C)N(C)C(=O)[C@H](C(C)C)N(C)C(=O)[C@H](C)N(C)C2=O)cc1; InChIKey QYPABEUQMXOENV-YLJKECJHSA-N; MetaCyc CPD-25516
apratoxin E (cpd47427): formula C43H65N5O7S, charge 0, mass 796.076; SMILES CC[C@H](C)[C@H]1C(=O)N2CCC[C@H]2C(=O)O[C@H](C(C)(C)C)C[C@@H](C)C/C=C\C2=N[C@H](CCC(=O)N[C@@H](Cc3ccc(OC)cc3)C(=O)N(C)[C@@H](C)C(=O)N1C)CS2; InChIKey RDPZVJUUVDDQSB-OFFCBBCOSA-N; MetaCyc CPD-25477
apratoxin B (cpd47428): formula C44H67N5O8S, charge 0, mass 826.102; SMILES CC[C@H](C)[C@@H]1NC(=O)[C@H](C)N(C)C(=O)[C@H](Cc2ccc(OC)cc2)NC(=O)/C(C)=C/[C@H]2CSC(=N2)[C@@H](C)[C@@H](O)C[C@H](C)C[C@@H](C(C)(C)C)OC(=O)[C@@H]2CCCN2C1=O; InChIKey ZSYPDXOLYNZQGO-RNTANXHRSA-N; MetaCyc CPD-25474
apratoxin S7 (cpd47429): formula C43H67N5O8S, charge 0, mass 814.091; SMILES CC[C@H](C)[C@H]1C(=O)N2CCC[C@H]2C(=O)O[C@H](C(C)(C)C)C[C@@H](C)C[C@H](O)CC2=N[C@@H](CCC(=O)N[C@@H](Cc3ccc(OC)cc3)C(=O)N(C)[C@@H](C)C(=O)N1C)CS2; InChIKey OLXQPAZGLQOODL-IKZWPYSWSA-N; MetaCyc CPD-25520
apratoxin H (cpd47430): formula C46H71N5O8S, charge 0, mass 854.156; SMILES CC[C@H](C)[C@H]1C(=O)N2CCCC[C@H]2C(=O)O[C@H](C(C)(C)C)C[C@@H](C)C[C@H](O)[C@H](C)C2=N[C@@H](/C=C(\C)C(=O)N[C@@H](Cc3ccc(OC)cc3)C(=O)N(C)[C@@H](C)C(=O)N1C)CS2; InChIKey VCMQMWKGIHWSPX-QYNQZOJXSA-N; MetaCyc CPD-25517
apratoxin S10 (cpd47431): formula C45H71N5O8S, charge 0, mass 842.145; SMILES CC[C@H](C)[C@H]1C(=O)N2CCC[C@H]2C(=O)O[C@H](C(C)(C)C)C[C@@H](C)C[C@H](O)C(C)(C)C2=N[C@H](CCC(=O)N[C@@H](Cc3ccc(OC)cc3)C(=O)N(C)[C@@H](C)C(=O)N1C)CS2; InChIKey HTKROCJPURXVPK-IAOVDVQPSA-N; synonyms Apra S10; MetaCyc CPD-25514
apratoxin C (cpd47432): formula C44H67N5O8S, charge 0, mass 826.102; SMILES CC[C@H](C)[C@H]1C(=O)N2CCC[C@H]2C(=O)O[C@H](C(C)C)C[C@@H](C)C[C@H](O)[C@H](C)C2=N[C@@H](/C=C(\C)C(=O)N[C@@H](Cc3ccc(OC)cc3)C(=O)N(C)[C@@H](C)C(=O)N1C)CS2; InChIKey OIRVOJCFIYCVDL-ADWUXKIFSA-N; MetaCyc CPD-25475
apratoxin S8 (cpd47434): formula C45H71N5O8S, charge 0, mass 842.145; SMILES CC[C@H](C)[C@H]1C(=O)N2CCC[C@H]2C(=O)O[C@H](C(C)(C)C)C[C@@H](C)C[C@H](O)C(C)(C)C2=N[C@@H](CCC(=O)N[C@@H](Cc3ccc(OC)cc3)C(=O)N(C)[C@@H](C)C(=O)N1C)CS2; InChIKey HTKROCJPURXVPK-XQEOLWBSSA-N; MetaCyc CPD-25521
(R)-2-amino-6-oxohexanoate (cpd47436): formula C6H11NO3, charge 0, mass 145.158; SMILES [NH3+][C@H](CCCC=O)C(=O)[O-]; InChIKey GFXYTQPNNXGICT-RXMQYKEDSA-N; synonyms (R)-2-aminoadipate 6-semialdehyde; D-2-aminoadipate 6-semialdehyde; D-allysine; D-aminoadipate 6-semialdehyde; MetaCyc CPD-22986; reaction: 2-Oxoglutarate + D-Lysine <=> L-Glutamate + (R)-2-amino-6-oxohexanoate (rxn59944)
beta-D-Man-(1->2)-alpha-D-Man-(1->2)-alpha-D-Man-(1->2)-[alpha-D-Glu-(1->3)]-beta-D-Man-(1->3)-alpha-D-GlcNAc-PP-undecaprenol (cpd47437): formula C93H153NO37P2, charge -2, mass 1939.164; SMILES CC(=O)N[C@H]1[C@@H](OP(=O)([O-])OP(=O)([O-])OC/C=C(/C)CC/C=C(/C)CC/C=C(/C)CC/C=C(/C)CC/C=C(/C)CC/C=C(/C)CC/C=C(/C)CC/C=C(/C)CC/C=C(\C)CC/C=C(\C)CCC=C(C)C)O[C@H](CO)[C@@H](O)[C@@H]1O[C@@H]1O[C@H](CO)[C@@H](O)[C@H](O[C@H]2O[C@H](CO)[C@@H](O)[C@H](O)[C@H]2O)[C@@H]1O[C@H]1O[C@H](CO)[C@@H](O)[C@H](O)[C@@H]1O[C@H]1O[C@H](CO)[C@@H](O)[C@H](O)[C@@H]1O[C@@H]1O[C@H](CO)[C@@H](O)[C@H](O)[C@@H]1O; InChIKey WARFYSNFGNWDKE-RXODVPMRSA-L; synonyms beta-D-mannopyranosyl-(1->2)-alpha-D-mannopyranosyl-(1->2)-alpha-D-mannopyranosyl-(1->2)-[alpha-D-glucopyranosyl-(1->3)]-beta-D-mannopyranosyl-(1->3)-N-acetyl-alpha-D-glucosaminyl-diphospho-ditrans,octacis-undecaprenol; MetaCyc CPD-24027; reaction: UDP-glucose + beta-D-Man-(1->2)-alpha-D-Man-(1->2)-alpha-D-Man-(1->2)-beta-D-Man-(1->3)-GlcNAc-PP-undecaprenol <=> UDP + H+ + beta-D-Man-(1->2)-alpha-D-Man-(1->2)-alpha-D-Man-(1->2)-[alpha-D-Glu-(1->3)]-beta-D-Man-(1->3)-alpha-D-GlcNAc-PP-undecaprenol (rxn59581)
2-O-acetyl-beta-D-Galf-(1->3)-alpha-D-Gal-PP-Und (cpd47438): formula C69H112O18P2, charge -2, mass 1291.58; SMILES C/C=C(/C)CC/C=C(/C)CC/C=C(/C)CC/C=C(/C)CC/C=C(/C)CC/C=C(/C)CC/C=C(/C)CC/C=C(/C)CC/C=C(\C)CC/C=C(\C)CC/C=C(\C)COP(=O)([O-])OP(=O)([O-])O[C@H]1O[C@H](CO)[C@H](O)[C@H](O[C@@H]2O[C@@H]([C@H](O)CO)[C@H](O)[C@H]2OC(C)=O)[C@H]1O; InChIKey OCHRCEURIWZTQP-OODKHVCSSA-L; synonyms 2-O-acetyl-beta-D-galactofuranosyl-(1->3)-alpha-D-galactosyl-diphosphoundecaprenol; MetaCyc CPD-23945; reaction: Acetyl-CoA + beta-D-Galf-(1->3)-alpha-D-Gal-PP-Und <=> CoA + 2-O-acetyl-beta-D-Galf-(1->3)-alpha-D-Gal-PP-Und (rxn59763)